Cadmium
Oryctolagus cuniculus, Comparative Toxicogenomics Database, MeSH D002104

Cadmium binds to protein:
- MT2A (PMID 11087412)

Interactions in context:
- ARF1 protein results in increased susceptibility to [Cadmium binds to MT1A protein] (PMID 21421027)
- [Cadmium Chloride results in increased abundance of Cadmium] which results in increased expression of ATG12 mRNA (PMID 34252479)
- [Sodium Selenite results in increased abundance of Selenium] inhibits the reaction [[Cadmium Chloride results in increased abundance of Cadmium] which results in increased expression of ATG12 mRNA] (PMID 34252479)
- [Cadmium Chloride results in increased abundance of Cadmium] which results in increased expression of ATG3 mRNA (PMID 34252479)
- [Sodium Selenite results in increased abundance of Selenium] inhibits the reaction [[Cadmium Chloride results in increased abundance of Cadmium] which results in increased expression of ATG3 mRNA] (PMID 34252479)
- [Cadmium Chloride results in increased abundance of Cadmium] which results in increased expression of ATG5 mRNA (PMID 34252479)
- [Sodium Selenite results in increased abundance of Selenium] inhibits the reaction [[Cadmium Chloride results in increased abundance of Cadmium] which results in increased expression of ATG5 mRNA] (PMID 34252479)
- [Cadmium Chloride results in increased abundance of Cadmium] which results in increased expression of ATG7 mRNA (PMID 34252479)
- [Sodium Selenite results in increased abundance of Selenium] inhibits the reaction [[Cadmium Chloride results in increased abundance of Cadmium] which results in increased expression of ATG7 mRNA] (PMID 34252479)
- [Cadmium Chloride results in increased abundance of Cadmium] which results in increased expression of BECN1 mRNA (PMID 34252479)
- [Cadmium Chloride results in increased abundance of Cadmium] which results in increased expression of BECN1 protein (PMID 34252479)
- [Sodium Selenite results in increased abundance of Selenium] inhibits the reaction [[Cadmium Chloride results in increased abundance of Cadmium] which results in increased expression of BECN1 mRNA] (PMID 34252479)
- [Sodium Selenite results in increased abundance of Selenium] inhibits the reaction [[Cadmium Chloride results in increased abundance of Cadmium] which results in increased expression of BECN1 protein] (PMID 34252479)
- [Cadmium Chloride results in increased abundance of Cadmium] which results in decreased activity of CAT protein (PMID 34252479)
- [Cadmium Chloride results in increased abundance of Cadmium] which results in increased expression of HMOX1 mRNA (PMID 34252479)
- [Cadmium Chloride results in increased abundance of Cadmium] which results in increased expression of HMOX1 protein (PMID 34252479)
- [Sodium Selenite results in increased abundance of Selenium] inhibits the reaction [[Cadmium Chloride results in increased abundance of Cadmium] which results in increased expression of HMOX1 mRNA] (PMID 34252479)
- [Cadmium Chloride results in increased abundance of Cadmium] which results in decreased expression of KEAP1 mRNA (PMID 34252479)
- [Sodium Selenite results in increased abundance of Selenium] inhibits the reaction [[Cadmium Chloride results in increased abundance of Cadmium] which results in decreased expression of KEAP1 mRNA] (PMID 34252479)
- [Cadmium Chloride results in increased abundance of Cadmium] which results in increased expression of MAP1LC3B mRNA (PMID 34252479)
- [Sodium Selenite results in increased abundance of Selenium] inhibits the reaction [[Cadmium Chloride results in increased abundance of Cadmium] which results in increased expression of MAP1LC3B mRNA] (PMID 34252479)
- [Cadmium Chloride results in increased abundance of Cadmium] which results in increased expression of MAPK1 mRNA (PMID 34252479)
- [Sodium Selenite results in increased abundance of Selenium] inhibits the reaction [[Cadmium Chloride results in increased abundance of Cadmium] which results in increased expression of MAPK1 mRNA] (PMID 34252479)
- [Cadmium Chloride results in increased abundance of Cadmium] which results in increased expression of NFE2L2 mRNA (PMID 34252479)
- [Cadmium Chloride results in increased abundance of Cadmium] which results in increased expression of NFE2L2 protein (PMID 34252479)
- [Sodium Selenite results in increased abundance of Selenium] inhibits the reaction [[Cadmium Chloride results in increased abundance of Cadmium] which results in increased expression of NFE2L2 mRNA] (PMID 34252479)
- [Sodium Selenite results in increased abundance of Selenium] inhibits the reaction [[Cadmium Chloride results in increased abundance of Cadmium] which results in increased expression of NFE2L2 protein] (PMID 34252479)
- [Cadmium Chloride results in increased abundance of Cadmium] which results in increased expression of NQO1 mRNA (PMID 34252479)
- [Sodium Selenite results in increased abundance of Selenium] inhibits the reaction [[Cadmium Chloride results in increased abundance of Cadmium] which results in increased expression of NQO1 mRNA] (PMID 34252479)
- [Cadmium Chloride results in increased abundance of Cadmium] which results in decreased expression of PRKAA1 mRNA (PMID 34252479)
- [Sodium Selenite results in increased abundance of Selenium] inhibits the reaction [[Cadmium Chloride results in increased abundance of Cadmium] which results in decreased expression of PRKAA1 mRNA] (PMID 34252479)
- [Cadmium Chloride results in increased abundance of Cadmium] which results in increased expression of PRKAA2 mRNA (PMID 34252479)
- [Sodium Selenite results in increased abundance of Selenium] inhibits the reaction [[Cadmium Chloride results in increased abundance of Cadmium] which results in increased expression of PRKAA2 mRNA] (PMID 34252479)
- [Cadmium Chloride results in increased abundance of Cadmium] which results in increased expression of PRKAB1 mRNA (PMID 34252479)
- [Sodium Selenite results in increased abundance of Selenium] inhibits the reaction [[Cadmium Chloride results in increased abundance of Cadmium] which results in increased expression of PRKAB1 mRNA] (PMID 34252479)
- [Cadmium Chloride results in increased abundance of Cadmium] which results in decreased expression of PRKAB2 mRNA (PMID 34252479)
- [Sodium Selenite results in increased abundance of Selenium] inhibits the reaction [[Cadmium Chloride results in increased abundance of Cadmium] which results in decreased expression of PRKAB2 mRNA] (PMID 34252479)
- [Cadmium Chloride results in increased abundance of Cadmium] which results in increased expression of PRKAG2 mRNA (PMID 34252479)
- [Cadmium Chloride results in increased abundance of Cadmium] which results in increased expression of PRKAG3 mRNA (PMID 34252479)
- [Sodium Selenite results in increased abundance of Selenium] inhibits the reaction [[Cadmium Chloride results in increased abundance of Cadmium] which results in increased expression of PRKAG3 mRNA] (PMID 34252479)
- Cadmium inhibits the reaction [SLC22A1 protein results in increased uptake of Tetraethylammonium] (PMID 21513783)
- SLC22A1 protein results in increased uptake of Cadmium (PMID 21513783)
- Tetraethylammonium inhibits the reaction [SLC22A1 protein results in increased uptake of Cadmium] (PMID 21513783)
- Cadmium inhibits the reaction [SLC22A2 protein results in increased uptake of Tetraethylammonium] (PMID 21513783)
- SLC22A2 protein results in increased uptake of Cadmium (PMID 21513783)
- Tetraethylammonium inhibits the reaction [SLC22A2 protein results in increased uptake of Cadmium] (PMID 21513783)
- [Cadmium Chloride results in increased abundance of Cadmium] which results in decreased activity of SOD1 protein (PMID 34252479)
- [Cadmium Chloride results in increased abundance of Cadmium] which results in increased expression of SQSTM1 mRNA (PMID 34252479)
- [Sodium Selenite results in increased abundance of Selenium] inhibits the reaction [[Cadmium Chloride results in increased abundance of Cadmium] which results in increased expression of SQSTM1 mRNA] (PMID 34252479)

Effects on cell and tissue processes:
- [Cadmium Chloride results in increased abundance of Cadmium] which results in decreased glutathione transferase activity, in Brain (PMID 34252479)
- [Cadmium Chloride results in increased abundance of Cadmium] which affects hydrogen peroxide metabolic process, in Brain (PMID 34252479)
- [[Cadmium Chloride results in increased abundance of Cadmium] which affects hydrogen peroxide metabolic process] which results in increased abundance of Hydrogen Peroxide, in Brain (PMID 34252479)
- [Cadmium Chloride results in increased abundance of Cadmium] which affects lipid catabolic process, in Brain (PMID 34252479)
- [[Cadmium Chloride results in increased abundance of Cadmium] which affects lipid catabolic process] which results in increased abundance of Malondialdehyde, in Brain (PMID 34252479)
- [Cadmium Chloride results in increased abundance of Cadmium] which results in increased mitochondrion organization, in Cerebrum, Mitochondria (PMID 34252479)
- [Sodium Selenite results in increased abundance of Selenium] inhibits the reaction [[Cadmium Chloride results in increased abundance of Cadmium] which results in increased mitochondrion organization], in Cerebrum, Mitochondria (PMID 34252479)
- [Cadmium Chloride results in increased abundance of Cadmium] which results in increased necrotic cell death, in Brain, Neurons (PMID 34252479)
- [Sodium Selenite results in increased abundance of Selenium] inhibits the reaction [[Cadmium Chloride results in increased abundance of Cadmium] which results in increased necrotic cell death], in Brain, Neurons (PMID 34252479)
- Cadmium results in decreased phosphatase activity, in Kidney Medulla (PMID 8393220)
- Potassium inhibits the reaction [Cadmium results in decreased phosphatase activity], in Kidney Medulla (PMID 8393220)
- [Cadmium Chloride results in increased abundance of Cadmium] which results in decreased superoxide dismutase activity, in Brain (PMID 34252479)
- [Cadmium Chloride results in increased abundance of Cadmium] which results in increased vacuole organization, in Brain, Neurons (PMID 34252479)
- [Sodium Selenite results in increased abundance of Selenium] inhibits the reaction [[Cadmium Chloride results in increased abundance of Cadmium] which results in increased vacuole organization], in Brain, Neurons (PMID 34252479)
